A human signalling or metabolic network element (an asterisk marks a variant)

Definition
AA+CoA -- ACSL4 >> LPCAT3 >> ALOX15 -> PE-AA-O-OH

Steps
1. AA+CoA ((Arachidonate, Adrenic acid)+CoA) is converted or moved to PE-AA-O-OH (1-Octadecanoyl-2-(15S-hydroperoxy-5Z, 8Z, 11Z, 13E-eicosatetraenoyl)-sn-glycero-3-phosphoethanolamine) by ACSL4, then LPCAT3, then ALOX15.

Metabolites
Arachidonate (C00219)
Adrenic acid (C16527)
CoA (C00010)
1-Octadecanoyl-2-(15S-hydroperoxy-5Z,8Z,11Z,13E-eicosatetraenoyl)-sn-glycero-3-phosphoethanolamine (C21483)

Genes
ACSL4; acyl-CoA synthetase long chain family member 4 (GeneID 2182)
LPCAT3; lysophosphatidylcholine acyltransferase 3 (GeneID 10162)
ALOX15; arachidonate 15-lipoxygenase (GeneID 246)

This network is Arachidonate/Adrenic acid metabolism.
KEGG network element N01590, Homo sapiens
Type: Reference

Network maps
Ferroptosis (nt06525)

Pathways
Ferroptosis (hsa04216)

References
Doll S et al. ACSL4 dictates ferroptosis sensitivity by shaping cellular lipid composition. Nat Chem Biol 13:91-98 (2017) PMID:27842070
Chen X et al. Ferroptosis: machinery and regulation. Autophagy 17:2054-2081 (2021) PMID:32804006
